MNXR167124: reaction in the MetaNetX namespace

Reaction: octadecanoyl-CoA (MNXM1104352) + 1-hexadecanoyl-sn-glycero-3-phosphoethanolamine (MNXM32511) = 1-hexadecanoyl-2-octadecanoyl-sn-glycero-3-phosphoethanolamine (MNXM71410) + CoA (MNXM727276)
Mass and charge balanced.
Compounds:
- octadecanoyl-CoA (MNXM1104352; chebi:57394), C39H66N7O17P3S, charge -4, SMILES CCCCCCCCCCCCCCCCCC(=O)SCCNC(=O)CCNC(=O)[C@H](O)C(C)(C)COP(=O)([O-])OP(=O)([O-])OC[C@H]1O[C@@H](N2C=NC3=C2N=CN=C3N)[C@H](O)[C@@H]1OP(=O)([O-])[O-]
- 1-hexadecanoyl-sn-glycero-3-phosphoethanolamine (MNXM32511; chebi:73004), C21H44NO7P, charge 0, SMILES CCCCCCCCCCCCCCCC(=O)OC[C@@H](O)COP(=O)([O-])OCC[NH3+]
- 1-hexadecanoyl-2-octadecanoyl-sn-glycero-3-phosphoethanolamine (MNXM71410; chebi:73006), C39H78NO8P, charge 0, SMILES CCCCCCCCCCCCCCCCCC(=O)O[C@H](COC(=O)CCCCCCCCCCCCCCC)COP(=O)([O-])OCC[NH3+]
- CoA (MNXM727276; chebi:57287), C21H32N7O16P3S, charge -4, SMILES CC(C)(COP(=O)([O-])OP(=O)([O-])OC[C@H]1O[C@@H](N2C=NC3=C2N=CN=C3N)[C@H](O)[C@@H]1OP(=O)([O-])[O-])[C@@H](O)C(=O)NCCC(=O)NCCS

The same reaction in each source database:
- Rhea 36011: 1-hexadecanoyl-sn-glycero-3-phosphoethanolamine + octadecanoyl-CoA = 1-hexadecanoyl-2-octadecanoyl-sn-glycero-3-phosphoethanolamine + CoA
